MNXR169368: reaction in the MetaNetX namespace

Reaction: reduced [NADPH--hemoprotein reductase] (MNXM1090405) + (12R)-hydroxy-(9Z)-octadecenoate (MNXM730616) + O2 (MNXM735438) = oxidized [NADPH--hemoprotein reductase] (MNXM1090406) + (12R),18-dihydroxy-(9Z)-octadecenoate (MNXM163016) + H2O (WATER)
Not balanced or not checked.

The same reaction in each source database:
- Rhea 49384: (12R)-hydroxy-(9Z)-octadecenoate + reduced [NADPH--hemoprotein reductase] + O2 = (12R),18-dihydroxy-(9Z)-octadecenoate + oxidized [NADPH--hemoprotein reductase] + H2O + H(+)
